ssDNA-RNA-primer-hybrid (cpd37157) in ModelSEED biochemistry

formula C30H44O44P9R8, charge -9; SMILES *OP(=O)([O-])OC[C@H]1O[C@@H](*)C[C@@H]1OP(=O)([O-])OC[C@H]1O[C@@H](*)C[C@@H]1OP(=O)([O-])OC[C@H]1O[C@@H](*)C[C@@H]1OP(=O)([O-])O*.*[C@@H]1O[C@H](COP(=O)([O-])O[C@H]2[C@@H](O)[C@H](*)O[C@@H]2COP(=O)([O-])O[C@H]2[C@@H](O)[C@H](*)O[C@@H]2COP(=O)([O-])OP(=O)([O-])OP(=O)([O-])O)[C@@H](O)[C@H]1O

Synonyms: an ssDNA/RNA primer hybrid; ssDNA/pppN(pN)n-1 hybrid

MetaCyc ssDNA-RNA-primer-hybrid

Formed in:
- Ribonucleoside-Triphosphates + Single-Stranded-DNAs <=> 2 PPi + ssDNA-RNA-primer-hybrid (rxn44535, EC 2.7.7.af)
- Ribonucleoside-Triphosphates + Single-Stranded-DNAs <=> PPi + ssDNA-RNA-primer-hybrid (rxn57244)